MNXR131377: acylphosphatase

Reaction: 2-Methoxybenzoyl phosphate (MNXM165961) + H2O (WATER) = 2-methoxybenzoate (MNXM65180) + phosphate (MNXM9)
Not balanced or not checked.
Compounds:
- 2-Methoxybenzoyl phosphate (MNXM165961; sabiorkM:27794), C24H21O10P, charge 0, SMILES COC1=CC=CC=C1C(=O)OP(=O)(OC(=O)C1=CC=CC=C1OC)OC(=O)C1=CC=CC=C1OC
- H2O (WATER; mnx:WATER), H2O, charge 0, SMILES [H]O[H]
- 2-methoxybenzoate (MNXM65180; chebi:59128), C8H7O3, charge -1, SMILES COC1=CC=CC=C1C(=O)[O-]
- phosphate (MNXM9; chebi:43474), HO4P, charge -2, SMILES [H]OP(=O)([O-])[O-]
EC numbers: 3.6.1.7 (acylphosphatase)

The same reaction in each source database:
- SABIO-RK 12498: H2O + 2-Methoxybenzoyl phosphate = Phosphate + o-Methoxybenzoate
